MNXR184782: HPO

Reaction: solavetivol (MNXM1371477) + Reduced flavin (MNXM728242) + O2 (MNXM735438) = Flavin (MNXM729101) + solavetivone (MNXM733475) + 2 H2O (WATER)
Not balanced or not checked.
Compounds:
- solavetivol (MNXM1371477; chebi:61307), C15H24O, charge 0, SMILES C=C(C)[C@@H]1CC[C@@]2(C1)C(C)=C[C@@H](O)C[C@H]2C
- Reduced flavin (MNXM728242; seedM:cpd21035), C12H11N4O2*, charge 0, SMILES [*]N1C2=CC(C)=C(C)C=C2NC2C(=O)NC(=O)N=C21
- O2 (MNXM735438; chebi:15379), O2, charge 0, SMILES O=O
- Flavin (MNXM729101; seedM:cpd11630), C12H9N4O2*, charge 0, SMILES [*]N1C2=CC(C)=C(C)C=C2N=C2C(=O)NC(=O)N=C21
- solavetivone (MNXM733475; chebi:9192), C15H22O, charge 0, SMILES C=C(C)[C@@H]1CC[C@@]2(C1)C(C)=CC(=O)C[C@H]2C
- H2O (WATER; mnx:WATER), H2O, charge 0, SMILES [H]O[H]

The same reaction in each source database:
- ModelSEED rxn42757 (HPO): O2 + Solavetivol + Reduced flavin = 2 H2O + H+ + Solavetivone + Flavin
